Ganglioside GD1a
================

SwissLipids class SLM:000389150.
Synonyms: α-N-acetylneuraminosyl-(2→3)-β-D-galactosyl-(1→3)-N-acetyl-β-D-galactosaminyl-(1→4)-[α-N-acetylneuraminosyl-(2→3)]-β-D-galactosyl-(1→4)-β-D-glucosyl-(1↔1ʼ)-ceramide
Parent class: Ganglioside
Formula: C52H82N4O39R2
SMILES: CC(=O)N[C@@H]1[C@@H](O)C[C@@](O[C@H]2[C@@H](O)[C@@H](CO)O[C@@H](O[C@H]3[C@@H](O)[C@@H](CO)O[C@@H](O[C@H]4[C@@H](CO)O[C@@H](O[C@H]5[C@H](O)[C@@H](O)[C@H](OC[C@H](NC([*])=O)[C@H](O)[*])O[C@@H]5CO)[C@H](O)[C@H]4O[C@@]4(C[C@H](O)[C@@H](NC(C)=O)[C@@H](O4)[C@H](O)[C@H](O)CO)C([O-])=O)[C@@H]3NC(C)=O)[C@@H]2O)(O[C@H]1[C@H](O)[C@H](O)CO)C([O-])=O
ChEBI: CHEBI:82637
Subclasses: Ganglioside GD1a (d18:1(4E)); Ganglioside GD1a(d18:0); Ganglioside GD1a(t18:0); Ganglioside GD1a(d20:0); Ganglioside GD1a(d20:1(4E))
PMIDs: 10405317, 11298736, 11980897, 12629211, 14613940, 15502825, 15847605, 7980468, 9266697

Ganglioside GM1a + CMP-N-acetyl-beta-neuraminate => CMP(2-) + Ganglioside GD1a + H+ (RHEA:48261), catalysed by ST3GAL2 (Homo sapiens)
Proteins acting on it or on its members in Homo sapiens (Human): ST3GAL2 (CMP-N-acetylneuraminate-beta-galactosamide-alpha-2,3-sialyltransferase 2)